Dissecting the Protective Effect of CD8+ T Cells in Response to SARS-CoV-2 mRNA Vaccination and the Potential Link with Lymph Node CD8+ T Cells
Dissecting the Protective Effect of CD8+ T Cells in Response to SARS-CoV-2 mRNA Vaccination and the Potential Link with Lymph Node CD8+ T Cells. Mengfei Chen, et al. Biology (Basel). 2023 Jul;12(7):1035. PMC10376827, F1

CD8+ T cells in response to SARS-CoV-2 mRNA vaccine and SARS-CoV-2 infection. (a) Response to mRNA vaccine: The SARS-CoV-2 mRNA vaccine consists of an LNP-encapsulated mRNA strand that encodes the SARS-CoV-2 Spike glycoprotein, which elicits systemic immune responses upon injection. The vaccine-elicited immune response begins with the endocytosis of the LNP and release and processing of the mRNA intracellularly, which is then processed into small peptide fragments. The peptide fragments act as an endogenous antigen and are presented via the MHC class I molecule. The peptide-MHC I complexes are recognized by the TCRs of the CD8+ T cells. CD8+ T cells become activated upon the recognition of antigen, followed by differentiation into spike-specific memory CD8+ T cells. (b) Two response pathways to infection: (i) Perforin-mediated pathway: Memory CD8+ T cells recognize the infected cell and release effector molecules, such as PFN, GzmB, IFN-γ and TNF. PFN forms pores on the plasma membrane of the target cell, allowing GzmB to enter the cytosol leading to cell apoptosis via signalling cascades. (ii) Fas-mediated pathway: Apoptosis of target cells can also be initiated via the interaction of the Fas receptor on its surface and FasL on CD8+ T cells. FasL, Fas ligand; GzmB, granzyme B; IFN-γ, Interferon-gamma; LNP, lipid nanoparticle; mRNA, messenger RNA; MHC I, major histocompatibility complex class I molecule; PFN, perforin; TCR, T cell receptor; TNF, Tumor necrosis factor. Figure was created with BioRender.

Possible Homo sapiens genes, matched automatically to the figure's text: APC, FAS, IFNG, TNF
